PDR10 (SGD:S000005855)
GO-CAM causal activity model. Organism: Saccharomyces cerevisiae S288C.

Annotated activities:
- PDR10 has ATPase-coupled transmembrane transporter activity [PMID 19452121]
- PDR10 acts in replication-born double-strand break repair via sister chromatid exchange [PMID 23357952]
- PDR10 acts in xenobiotic detoxification by transmembrane export across the plasma membrane [PMID 19452121]
Other statements:
- PDR10 (located in cell periphery) [PMID 26928762]
- PDR10 (located in fungal-type vacuole) [PMID 26928762]
- PDR10 (located in plasma membrane) [PMID 19452121]